Ankrah2021 - Genome scale metabolic model of Drosophila gut microbe Acetobacter fabarum (BioModels MODEL2002040002): Vitamin B3 (niacin) biosynthesis
Organism: Acetobacter fabarum
12 reactions and 10 genes.

- L-Aspartate + O2 -> Hydrogen peroxide + H+ + Iminoaspartate in the cytoplasm. L-aspartate oxidase (EC 1.4.3.16), encoded by HK20_07195.
- Dihydroxyacetone phosphate + Iminoaspartate -> 2 H2O + Phosphate + Quinolinate in the cytoplasm. Quinolinate synthase (EC 2.5.1.72), encoded by HK20_05615.
- 2 H+ + 5-Phospho-alpha-D-ribose 1-diphosphate + Quinolinate -> CO2 + Nicotinate D-ribonucleotide + Diphosphate in the cytoplasm. Nicotinate-nucleotide diphosphorylase (carboxylating) (EC 2.4.2.19), encoded by HK20_05610.
- ATP + H+ + Nicotinate D-ribonucleotide <-> Deamino-NAD+ + Diphosphate in the cytoplasm. Nicotinate-nucleotide adenylyltransferase (EC 2.7.7.18), encoded by HK20_00490.
- ATP + Deamino-NAD+ + Ammonium -> AMP + H+ + NAD+ + Diphosphate in the cytoplasm. NAD synthase (nh3) (EC 6.3.1.5), encoded by HK20_04470.
- L-Aspartate + Fumarate -> H+ + Iminoaspartate + Succinate in the cytoplasm. L-aspartate oxidase (EC 1.5.99), encoded by HK20_07195.
- ATP + NAD+ -> ADP + H+ + NADP+ in the cytoplasm. NAD kinase (EC 2.7.1.23), encoded by HK20_12730.
- H2O + NAD+ -> AMP + 2 H+ + Nicotinamide D-ribonucleotide in the cytoplasm. NAD diphosphatase (EC 3.6.1.9), encoded by HK20_03125.
- ATP + H+ + Nicotinamide D-ribonucleotide -> NAD+ + Diphosphate in the cytoplasm. Nicotinamide-nucleotide adenylyltransferase (EC 2.7.7.18), encoded by HK20_00490.
- H2O + Nicotinamide -> Nicotinate + Ammonium in the cytoplasm. Nicotinamidase (EC 3.5.1.19), encoded by HK20_05925.
- ATP + H2O + Nicotinate + 5-Phospho-alpha-D-ribose 1-diphosphate -> ADP + Nicotinate D-ribonucleotide + Phosphate + Diphosphate in the cytoplasm. Nicotinic acid mononucleotide pyrophosphorylase (EC 6.3.4.21), encoded by HK20_12420.
- ATP + N-Ribosylnicotinamide -> ADP + H+ + Nicotinamide D-ribonucleotide in the cytoplasm. NMNPH (EC 2.7.1.22), encoded by HK20_10160.

Genes: HK20_07195, HK20_05615, HK20_05610, HK20_12420, HK20_00490, HK20_04470, HK20_12730, HK20_03125, HK20_05925, HK20_10160